CPD-17583 (cpd36092) in ModelSEED biochemistry

formula C20H35N6O8R, charge 0; SMILES *C([NH3+])CCC[C@H](NC(=O)CC[C@@H](NC(=O)[C@H](C)[NH3+])C(=O)[O-])C(=O)N[C@H](C)C(=O)N[C@H](C)C(=O)[O-]

Synonyms: L-Ala-gamma-D-Glu-L-Lys/meso-A2pm-D-Ala-D-Ala; L-alanyl-gamma-D-glutamyl-L-lysyl/meso-2,6-diaminoheptanedioyl-D-alanyl-D-alanine; L-alanyl-gamma-D-glutamyl-L-lysyl/meso-2,6-diaminopimeloyl-D-alanyl-D-alanine; a peptidoglycan pentapeptide

MetaCyc CPD-17583

Formed in:
- H2O + Peptidoglycans <=> ditrans,octacis-undecaprenyldiphospho-N-acetyl-(N-acetylglucosaminyl)muramate + CPD-17583 (rxn47133, EC 3.4.24.32)
- H2O + NAcMur-Peptide-NAcGlc-Undecaprenols <=> ditrans,octacis-undecaprenyldiphospho-N-acetyl-(N-acetylglucosaminyl)muramate + CPD-17583 (rxn58300)